Curated chemical-gene interactions, Comparative Toxicogenomics Database
Organism: Sus scrofa

The compound results in decreased activity of protein modified form:
- KNG1 (PMID 7890486)

Compound: icatibant (MeSH C065679)
